Organism: Arabidopsis thaliana
Source: AraCyc PMN 17

Reaction steps:
1. castasterone + 3'-phosphoadenylyl-sulfate => a castasterone-sulfate + adenosine 3',5'-bisphosphate (EC 2.8.2)
   enzyme: castasterone sulfotransferase, encoded by AT2G14920; evidence: PMID 15167709, 17039368. Note: The ST4a protein is a member of the SULT203 family of sulfotransferases [PMID 15167709]. Though it was tested against a broad range of substrates including phenolic acids, desulfoglucosinolates and several types of plant hormones, this enzyme specifically acted on brassinosteroids in in vitro assays [PMID 17039368]. In particular, ST4a works on active brassinosteroids including castasterone, brassinolide, and (22R,23R)-28-homobrassinosteroids but not on related mammalian hydroxysteroids or estrogens [PMID 17039368]. The C22-hydroxyl group seems like a likely target for the sulfate addition (as depicted in two reactions for this enzyme), but the exact site of modification has not been identified. Transcript analyses indicate that the ST4a gene is expressed primarily in roots, and that its expression can be repressed by cytokinin, indicating an opportunity for hormone crosstalk [PMID 17039368], but the biological relevance of this finding has not been explored. Two similar proteins, ST4b (At1g13420) and St4c (At1g13430) were also tested but showed no in vitro activity with brassinosteroids [PMID 17039368]. The biological function of this enzyme has not yet been deduced. Given its relative specificity for active brassinosteroids, it is likely to act in the regulation of this important phytohormone. However, sulfated brassinosteorids have not yet been conclusively detected in vivo in plants [PMID 17039368]. There is some indirect evidence for their existence, but the biological activity of these compounds remains to be determined [PMID 17039368].
   enzyme: enzyme, encoded by AT1G13430, AT1G13420
2. brassinolide + 3'-phosphoadenylyl-sulfate => a brassinolide sulfate + adenosine 3',5'-bisphosphate (EC 2.8.2)
   enzyme: brassinolide sulfotransferase, encoded by AT2G14920; evidence: PMID 15167709, 17039368. Note: The ST4a protein is a member of the SULT203 family of sulfotransferases [PMID 15167709]. Though it was tested against a broad range of substrates including phenolic acids, desulfoglucosinolates and several types of plant hormones, this enzyme specifically acted on brassinosteroids in in vitro assays [PMID 17039368]. In particular, ST4a works on active brassinosteroids including castasterone, brassinolide, and (22R,23R)-28-homobrassinosteroids but not on related mammalian hydroxysteroids or estrogens [PMID 17039368]. The C22-hydroxyl group seems like a likely target for the sulfate addition (as depicted in two reactions for this enzyme), but the exact site of modification has not been identified. Transcript analyses indicate that the ST4a gene is expressed primarily in roots, and that its expression can be repressed by cytokinin, indicating an opportunity for hormone crosstalk [PMID 17039368], but the biological relevance of this finding has not been explored. Two similar proteins, ST4b (At1g13420) and St4c (At1g13430) were also tested but showed no in vitro activity with brassinosteroids [PMID 17039368]. The biological function of this enzyme has not yet been deduced. Given its relative specificity for active brassinosteroids, it is likely to act in the regulation of this important phytohormone. However, sulfated brassinosteorids have not yet been conclusively detected in vivo in plants [PMID 17039368]. There is some indirect evidence for their existence, but the biological activity of these compounds remains to be determined [PMID 17039368].
   enzyme: enzyme, encoded by AT1G13430, AT1G13420
3. brassinolide + UDP-α-D-glucose => brassinolide-23-O-glucoside + UDP + H+ (EC 2.4.1)
   enzyme: brassinolide 23-O-glucosyltransferase, encoded by UGT73C5 (AT2G36800); evidence: PMID 15342621. Note: The UDP glycosyltransferase (UGT) encoded by the Arabidopsis UGT73C5 catalyzes the formation of O-glucosides. The activity of enzyme was tested on a variety of cytokinins. Two interesting characteristics emerged from that study: i) in contrast to cytokinin-O-glycosyltransferases from other species [PMID 11331778, 12644686], recombinant Arabidopsis UGT73C5 catalyzes the glucosylation of both trans- and cis-zeatin [PMID 15342621] (albeit with much lesser efficiency that UGT85A1); ii) the N-glucosylation of dihydrozeatin abolished activity of UGT73C5, implying that glucosylation at one site of the cytokinin strongly influences secondary glucosylations [PMID 15342621]; and iii) UGT73C5 catalyzes the O-glucosylation of dihydrozeatin better than other cytokinins and more efficiently than other Arabidopsis O-glucosyltransferases [PMID 15342621].
4. castasterone + UDP-α-D-glucose => castasterone-23-O-glucoside + UDP + H+ (EC 2.4.1)
   enzyme: castasterone 23-O-glucosyltransferase, encoded by UGT73C5 (AT2G36800); evidence: PMID 15342621. Note: The UDP glycosyltransferase (UGT) encoded by the Arabidopsis UGT73C5 catalyzes the formation of O-glucosides. The activity of enzyme was tested on a variety of cytokinins. Two interesting characteristics emerged from that study: i) in contrast to cytokinin-O-glycosyltransferases from other species [PMID 11331778, 12644686], recombinant Arabidopsis UGT73C5 catalyzes the glucosylation of both trans- and cis-zeatin [PMID 15342621] (albeit with much lesser efficiency that UGT85A1); ii) the N-glucosylation of dihydrozeatin abolished activity of UGT73C5, implying that glucosylation at one site of the cytokinin strongly influences secondary glucosylations [PMID 15342621]; and iii) UGT73C5 catalyzes the O-glucosylation of dihydrozeatin better than other cytokinins and more efficiently than other Arabidopsis O-glucosyltransferases [PMID 15342621].
5. brassinolide + dioxygen + a reduced electron acceptor => 26-hydroxybrassinolide + H2O + an oxidized electron acceptor
   enzyme: enzyme, encoded by AT1G75130, AT2G46960, AT2G46950, AT4G27710
   enzyme: CYP735A2, encoded by CYP735A2 (AT1G67110); evidence: PMID 15280363
   enzyme: CYP735A1, encoded by CYP735A1 (AT5G38450); evidence: PMID 15280363
   enzyme: brassinolide C-26 hydroxylase, encoded by CYP734A1 (AT2G26710); evidence: PMID 14605216, 15773851. Note: CYP734A1 (formerly CYP72B1) is a C-26 hydroxylase that inactivates brassionsteroids by converting brassinolide and castasterone to 26-hydroxybrassinolide and 26-hydroxycastasterone, respectively [PMID 14605216]. CYP72C1 is a homolog of CYP734A1. Although metabolite analysis of over-expression mutant indicated that brassinolide, castasterone, 6-deoxocastasterone, 3-dehydro-6-deoxoteasterone, 6-deoxotyphasterol and typhasterol are all potential substrates of CYP72C1, no corresponding C-26 hydroxylation products was found. It suggests that CYP72C1, unlike CYP734A1, uses a different mechanism to inactivate the brassinosteroids [PMID 15773851].
6. castasterone + dioxygen + a reduced [NADPH-hemoprotein reductase] => 26-hydroxycastasterone + H2O + an oxidized [NADPH-hemoprotein reductase] (EC 1.14.14)
   enzyme: enzyme, encoded by AT1G75130, AT2G46960, AT2G46950, AT4G27710
   enzyme: CYP735A2, encoded by CYP735A2 (AT1G67110); evidence: PMID 15280363
   enzyme: CYP735A1, encoded by CYP735A1 (AT5G38450); evidence: PMID 15280363
   enzyme: castasterone C-26 hydroxylase, encoded by CYP734A1 (AT2G26710); evidence: PMID 14605216, 15773851. Note: CYP734A1 (formerly CYP72B1) is a C-26 hydroxylase that inactivates brassionsteroids by converting brassinolide and castasterone to 26-hydroxybrassinolide and 26-hydroxycastasterone, respectively [PMID 14605216]. CYP72C1 is a homolog of CYP734A1. Although metabolite analysis of over-expression mutant indicated that brassinolide, castasterone, 6-deoxocastasterone, 3-dehydro-6-deoxoteasterone, 6-deoxotyphasterol and typhasterol are all potential substrates of CYP72C1, no corresponding C-26 hydroxylation products was found. It suggests that CYP72C1, unlike CYP734A1, uses a different mechanism to inactivate the brassinosteroids [PMID 15773851].

Genes (17): ST4A, ST4C, ST4B, DOGT1, CYP721A1, CYP709B1, CYP735A2, CYP735A1, CYP709B2, BAS1, CYP709B3, AT2G36770, UGT73C2, AT2G36780, UGT73D1, UGT73C6, UGT73C1

The pathway described above is: brassinosteroids inactivation

Identifier: PWY-6546
Pathway class: Inactivation; Metabolic Clusters; Plant Hormone Degradation
Linked pathways: brassinolide -> brassinolide biosynthesis II -> brassinolide biosynthesis I; castasterone -> brassinolide biosynthesis II -> brassinolide biosynthesis I
References: PMID 14605216, 16214889, 15773851, 17039368

Summary:
Supporting evidence for this pathway in Arabidopsis thaliana col: This pathway is on the list of Accept-If-Predicted Pathways (AIPP) generated for the COMET project, which includes pathways that are present widely throughout the plant kingdom. The AIPP list contains pathways that are automatically accepted if they are predicted for any plant species database. However, AIPP pathways are not automatically imported into databases if they are not predicted by the Pathologic program. Summary from MetaCyc: Brassinosteroids (BR) are growth-promoting plant hormones. Brassinolide is the most active BR, whereas 26-hydroxybrassinolide is an inactive hormone [PMID 14605216]. Two CYP450s have been identified in Arabidopsis to inactivate BR, however via different biochemical mechanisms. CYP734A1 (previously called CYP72B1) was shown, biochemically and genetically, to be a C-26 hydroxylase that inactivates BR by converting brassinolide and castasteron to 26-hydroxybrassinolide and 26-hydroxycastasterone, respectively [PMID 14605216]. CYP72C1 is a homolog of CYP734A1. Although metabolite analysis of CYP72C1 over-expression mutant indicated that brassinolide, castasterone, 6-deoxocastasterone, 3-dehydro-6-deoxoteasterone, 6-deoxotyphasterol and typhasterol are all potential substrates of CYP72C1, no corresponding C-26 hydroxylation products was found [PMID 15773851]. The mode of action for CYP72C1 is unclear. In addition to 26-hydroxylation, BR may be inactivated by 23-O-glucosulation. Over-expression of the Arabidopsis UDP-glucosyltransferase UGT73C5 in Arabidopsis plants led to BR-deficient phenotypes. Feeding the UGT73C5-overexpressing plants with castasterone (CS) and brassinolide (BL) caused a two orders of magnitude increase of 23-O-glucosides of CS and BL. The results suggested a role of glucosylation by UGT73C5 in BR homeostasis [PMID 16214889]. A brassinosteroid sulfotransferase activity was also found in Arabidopsis which indicating another possible route of BR-inactivation [PMID 17039368].
